Pathway figure: Central post-stroke pain: advances in clinical and preclinical research
Paper: Central post-stroke pain: advances in clinical and preclinical research. Xiqian Yuan, et al. Stroke Vasc Neurol. 2025;10(3). PMC12230222, F1

Caption: The pathophysiological mechanism of CPSP caused by ischaemic stroke. (A) Central sensitisation: It is a phenomenon that may give rise to hypersensitivity, resulting from functional changes in Aβ, Aδ and C fibres. These nerve fibres express specific calcium and voltage-gated sodium channels, such as Caα2δ−1 and Nav1.3, facilitating signal transmission to the thalamus-cerebral cortex. Furthermore, hyperalgesia can occur as a result of inflammatory cytokines. (B) Neuroinflammation: It is a biological process that involves glial cells and signalling pathways, such as HMGB1/TLR4/NOS and HMGB1/RAGE/NOS, which all play a crucial role in the induction of CPSP. A decrease in Orexin A expression also influences the occurrence of CPSP, which reduces the binding of Orexin A and OX1R and a corresponding reduction in the production and release of NE and 5-HT, both essential for CPSP. Microglial activation can also contribute to mechanical allodynia by upregulating DDAH1 and increasing NOS. Furthermore, ischaemic stroke can damage neurons, contributing to the induction of CPSP. CPSP, Central poststroke pain; DDAH1, N(G), N(G)-Dimethylarginine dimethylaminohydrolase 1; ERK, extracellular signal-regulated kinase; 5-HT, 5-hydroxytryptamine; HMGB1, high-mobility group box-1; NE, norepinephrine; NF-κB, nuclear factor kappa-B; NOS, nitric oxide synthase; LC, locus coeruleus; LH, lateral hypothalamus; RAGE, receptor for the advanced glycation end products; RVM, rostral ventromedial medulla; TLR4, Toll-like receptor 4; OX1R, orexin one receptor; VPL, ventral posterolateral nucleus; VPM, ventral posteromedial nucleus
